# fluoroquinolone transport system ATP-binding protein
KEGG ortholog K16907
EC: 7.6.2.-

## Pathways
  ABC transporters (map02010)

## Functional classification
  KEGG Orthology (KO) > Brite Hierarchies > Protein families: signaling and cellular processes > Transporters
  Transporters > ABC transporters, prokaryotic type > ABC-2 type and other transporters > Fluoroquinolones transporter

## Genes in model organisms
  Mycobacterium tuberculosis H37Rv: Rv2688c

## Cross-references
  COG: COG1131
  TC: 3.A.1

## References
  Pasca MR et al. Rv2686c-Rv2687c-Rv2688c, an ABC fluoroquinolone efflux pump in Mycobacterium tuberculosis. Antimicrob Agents Chemother 48:3175-8 (2004) doi:10.1128/AAC.48.8.3175-3178.2004
